MNXR200153: tRNA carboxymethyluridine synthase

Reaction: 5'-deoxyadenosine + a carboxymethyluridine34 in tRNA + 2 H(+) + CoA + L-methionine = acetyl-CoA + S-adenosyl-L-methionine + a uridine34 in tRNA + H2O
Mass and charge balanced.
Compounds:
- 5'-deoxyadenosine (MNXM1103313; chebi:17319), C10H13N5O3, charge 0, SMILES C[C@H]1O[C@@H](N2C=NC3=C2N=CN=C3N)[C@H](O)[C@@H]1O
- a carboxymethyluridine34 in tRNA (MNXM16524; metacycM:carbo-me-ur-34-tRNA), C11H11N2O14P2*2, charge -3, SMILES [*]OP(=O)([O-])OC[C@H]1O[C@@H](N2C=C(CC(=O)[O-])C(=O)NC2=O)[C@H](O)[C@@H]1OP(=O)([O-])O[*]
- H(+) (MNXM1; mnx:PROTON), H, charge 1, SMILES [H+]
- CoA (MNXM727276; chebi:57287), C21H32N7O16P3S, charge -4, SMILES CC(C)(COP(=O)([O-])OP(=O)([O-])OC[C@H]1O[C@@H](N2C=NC3=C2N=CN=C3N)[C@H](O)[C@@H]1OP(=O)([O-])[O-])[C@@H](O)C(=O)NCCC(=O)NCCS
- L-methionine (MNXM738804; chebi:57844), C5H11NO2S, charge 0, SMILES CSCC[C@H]([NH3+])C(=O)[O-]
- acetyl-CoA (MNXM1104266; chebi:57288), C23H34N7O17P3S, charge -4, SMILES CC(=O)SCCNC(=O)CCNC(=O)[C@H](O)C(C)(C)COP(=O)([O-])OP(=O)([O-])OC[C@H]1O[C@@H](N2C=NC3=C2N=CN=C3N)[C@H](O)[C@@H]1OP(=O)([O-])[O-]
- S-adenosyl-L-methionine (MNXM1363767; chebi:59789), C15H23N6O5S, charge 1, SMILES C[S+](CC[C@H]([NH3+])C(=O)[O-])C[C@H]1O[C@@H](N2C=NC3=C2N=CN=C3N)[C@H](O)[C@@H]1O
- a uridine34 in tRNA (MNXM22235; metacycM:tRNA-uridine34), C9H10N2O12P2*2, charge -2, SMILES [*]OP(=O)([O-])OC[C@H]1O[C@@H](N2C=CC(=O)NC2=O)[C@H](O)[C@@H]1OP(=O)([O-])O[*]
- H2O (WATER; mnx:WATER), H2O, charge 0, SMILES [H]O[H]
EC numbers: 2.3.1.311 (tRNA carboxymethyluridine synthase)

The same reaction in each source database:
- MetaCyc RXN-23599: a uridine34 in tRNA + acetyl-CoA + S-adenosyl-L-methionine + H2O => a carboxymethyluridine34 in tRNA + coenzyme A + L-methionine + 5'-deoxyadenosine + 2 H+
